RHEA:68824: (Z)-beta-ocimene synthase

Enzyme classification: EC 4.2.3.228, (Z)-beta-ocimene synthase
Equation: (2E)-geranyl diphosphate = (Z)-beta-ocimene + diphosphate
Left side:
- (2E)-geranyl diphosphate [geranyl diphosphate(3−)]: CHEBI:58057; formula C10H17O7P2, charge -3; SMILES CC(C)=CCC/C(C)=C/COP(=O)([O-])OP(=O)([O-])[O-]
Right side:
- (Z)-beta-ocimene [(Z)-β-ocimene]: CHEBI:87574; formula C10H16, charge 0; SMILES C=C/C(C)=C\CC=C(C)C
- diphosphate [diphosphate(3−)]: CHEBI:33019; formula HO7P2, charge -3; SMILES O=P([O-])([O-])OP(=O)([O-])O
Reaction SMILES (left to right): CC(C)=CCC/C(C)=C/COP(=O)([O-])OP(=O)([O-])[O-]>>C=C/C(C)=C\CC=C(C)C.O=P([O-])([O-])OP(=O)([O-])O
Status: approved, chemically balanced.
Cross-references: MetaCyc RXN-5123

Enzymes curated in Swiss-Prot (9 proteins, 4 organisms):
- Cannabis sativa (Hemp) (Marijuana): TPS13PK, (Z)-beta-ocimene synthase TPS13PK, chloroplastic (A0A1V0QSG1; physiological direction left-to-right; experimental; PMID:28355238); TPS6FN, (E)-beta-ocimene synthase TPS6FN (A0A1V0QSH1; physiological direction left-to-right; experimental; PMID:28355238)
- Coffea arabica (Arabian coffee): TPS2, Linalool synthase TPS2, chloroplastic (R4YXW8; physiological direction left-to-right; experimental; PMID:23398891); TPS3, Linalool synthase TPS3, chloroplastic (R4YZC3; physiological direction left-to-right; experimental; PMID:23398891)
- Dictyostelium discoideum (Social amoeba): TPS9, Terpene synthase 9 (Q54YE2; physiological direction left-to-right; experimental; PMID:27790999); TPS1, Terpene synthase 1 (Q55E23; physiological direction left-to-right; experimental; PMID:27790999); TPS2, Terpene synthase 2 (Q7KWU0; physiological direction left-to-right; experimental; PMID:27790999); TPS3, Terpene synthase 3 (Q86II4; physiological direction left-to-right; experimental; PMID:27790999)
- Psilocybe cubensis (Psychedelic mushroom) (Stropharia cubensis): cubC, Sesquiterpene synthase cubC (A0A8H7XP09; physiological direction left-to-right; experimental; PMID:40318115)

Literature: PMID:28355238, PMID:26936952, PMID:38470919
